EC 2.3.3.10, hydroxymethylglutaryl-CoA synthase (SABIO-RK enzyme)
Other names: 3-hydroxy-3-methylglutaryl coenzyme A synthetase; acetyl-CoA:acetoacetyl-CoA C-acetyltransferase (thioester-hydrolysing, carboxymethyl-forming); (S)-3-hydroxy-3-methylglutaryl-CoA acetoacetyl-CoA-lyase (CoA-acetylating); 3-hydroxy-3-methylglutaryl CoA synthetase; 3-hydroxy-3-methylglutaryl coenzyme A synthase; 3-hydroxy-3-methylglutaryl-CoA synthase; 3-hydroxy-3-methylglutaryl-coenzyme A synthase; beta-hydroxy-beta-methylglutaryl-CoA synthase; HMG-CoA synthase; acetoacetyl coenzyme A transacetase; hydroxymethylglutaryl coenzyme A synthase; hydroxymethylglutaryl coenzyme A-condensing enzyme
Class: Transferases > Acyltransferases > Acyl groups converted into alkyl on transfer

Reactions measured:
- H2O + Acetyl-CoA <-> Coenzyme A + Acetate
- Coenzyme A + 3-Hydroxy-3-methylglutaryl-CoA <-> H2O + Acetyl-CoA + Acetoacetyl-CoA
- H2O + Acetyl-CoA + S-(3-Oxobutyl)-CoA <-> Coenzyme A + S-(4-Carboxy-3-hydroxy-isoamyl)-CoA